AT5G37740, calcium-dependent lipid-binding domain-containing protein (Arabidopsis thaliana)
============================================================

Lipid-related gene in the LIPID MAPS Proteome Database (LMP010001). Gene ID 833752. UniProt Q9FHP6, F4K8L6.

Synonyms: K12B20.22; K12B20_22
Similarity: Contains 1 C2 domain.
Similarity: Contains 1 C2 domain. {ECO:0000256 RuleBase:RU003412}.
Domains: C2 domain